Human-GEM: Terpenoid backbone biosynthesis
Organism: Homo sapiens
17 reactions and 16 genes.

1. 3-hydroxy-3-methylglutaryl-CoA synthase (acetoacetyl-CoA), EC 2.3.3.10
   acetoacetyl-CoA + acetyl-CoA + H2O -> CoA + H+ + HMG-CoA  (mitochondria)
   Genes: HMGCS2
   Evidence: PMID 11479731, 11087424, 11108725, 1358203, 7893153

2. decaprenyl diphosphate synthase (farnesyl-PP), EC 2.5.1.91
   farnesyl-PP + 7 isopentenyl-pPP -> all-trans-decaprenyl-diphosphate + 7 PPi  (cytosol)
   Genes: PDSS1 or PDSS2

3. solanesyl-diphosphate:4-hydroxybenzoate nonaprenyltransferase, EC 2.5.1.39
   4-hydroxybenzoate + all-trans-decaprenyl-diphosphate -> 3-decaprenyl-4-hydroxybenzoate + PPi  (mitochondria)
   Genes: COQ2

4. coenzyme Q6, monooxygenase (3-decaprenyl-4-hydroxybenzoate), EC 1.14.13.-
   3-decaprenyl-4-hydroxybenzoate + H+ + NADPH + O2 -> 3,4-dihydroxy-5-all-trans-decaprenylbenzoate + H2O + NADP+  (mitochondria)
   Genes: COQ6

5. coenzyme Q3, methyltransferase (3,4-dihydroxy-5-all-trans-decaprenylbenzoate), EC 2.1.1.114
   3,4-dihydroxy-5-all-trans-decaprenylbenzoate + SAM -> 3-methoxy-4-hydroxy-5-all-trans-decaprenylbenzoate + H+ + SAH  (mitochondria)
   Genes: COQ3

6. coenzyme Q4, oxidative decarboxylation (3-methoxy-4-hydroxy-5-all-trans-decaprenylbenzoate), EC 4.1.1.130
   3-methoxy-4-hydroxy-5-all-trans-decaprenylbenzoate + 2 H+ + NADPH + O2 -> 2-methoxy-6-all trans-decaprenyl-2-methoxy-1,4-benzoquinol + CO2 + H2O + NADP+  (mitochondria)
   Genes: COQ4
   Note: COQ4 replaces the C1 carboxyl group with a hydroxyl group in one oxidative step that needs O2 (doi:10.1016/j.molcel.2024.01.003), so the decarboxylation and the hydroxylation of the phenol are one reaction. COQ6 hydroxylates C5 (MAR06904) and is not assigned to C1. The reductant is not shown for COQ4; NADPH follows the previous hydroxylation reaction.

7. coenzyme Q5, methyltransferase (2-methoxy-6-all trans-decaprenyl-2-methoxy-1,4-benzoquinol), EC 2.1.1.201
   2-methoxy-6-all trans-decaprenyl-2-methoxy-1,4-benzoquinol + SAM -> 6-methoxy-3-methyl-2-all-trans-decaprenyl-1,4-benzoquinol + H+ + SAH  (mitochondria)
   Genes: COQ5

8. coenzyme Q7, hydroxylase, EC 1.14.-.-
   6-methoxy-3-methyl-2-all-trans-decaprenyl-1,4-benzoquinol + H+ + NADPH + O2 -> 3-demethylubiquinol-10 + H2O + NADP+  (mitochondria)
   Genes: COQ7

9. coenzyme Q3, methyltransferase (3-demethylubiquinol-10), EC 2.1.1.64
   3-demethylubiquinol-10 + SAM -> H+ + SAH + ubiquinol  (mitochondria)
   Genes: COQ3

10. S-(2E,6E)-farnesyl-L-cysteine oxidase, EC 1.8.3.5, 1.8.3.6
   farnesylcysteine + H2O + O2 -> 2-trans,6-trans-farnesal + cysteine + H2O2  (cytosol)
   Genes: PCYOX1

11. [protein] to [protein]-L-cysteine conversion
   [protein] + cysteine -> [protein]-L-cysteine + H2O  (cytosol)

12. farnesyl-diphosphate:protein-cysteine farnesyltransferase, EC 2.5.1.58
   [protein]-L-cysteine + farnesyl-PP -> PPi + S-farnesyl-protein  (cytosol)
   Genes: FNTA and FNTB

13. CAAX protease, EC 3.4.22.-
   H2O + S-farnesyl-protein -> [protein C terminal]-S-farnesyl-L-cysteine + protein N terminal  (cytosol)
   Genes: ZMPSTE24

14. isoprenylcysteine carboxyl methyltransferase, EC 2.1.1.100
   [protein C terminal]-S-farnesyl-L-cysteine + SAM -> [protein C terminal]-S-farnesyl-L-cysteine-methyl ester + SAH  (cytosol)
   Genes: ICMT

15. [protein C terminal]-S-farnesyl-L-cysteine-methyl ester hydrolysis
   [protein C terminal]-S-farnesyl-L-cysteine-methyl ester + H2O -> protein C terminal + S-[(2E,6E)-farnesyl]-L-cysteine methyl ester  (cytosol)

16. NADH:phylloquinone oxidoreductase, EC 1.6.5.2
   H+ + NADH + phylloquinone -> NAD+ + phylloquinol  (cytosol)
   Genes: NQO1

17. ditrans,polycis-polyprenyl diphosphate synthase (farnesyl-PP), EC 2.5.1.87
   farnesyl-PP + 5 isopentenyl-pPP -> dehydrodolichol-diphosphate + 5 PPi  (endoplasmic reticulum)
   Genes: DHDDS

Genes: HMGCS2, PDSS1, PDSS2, COQ2, COQ6, COQ3, COQ4, COQ5, COQ7, FNTA, FNTB, ZMPSTE24, ICMT, PCYOX1, NQO1, DHDDS